9 reactions in ModelSEED biochemistry, ordered through shared intermediates.

1. unnamed reaction (rxn45934): O2 + Naringenin + Reduced flavin <=> H2O + H+ + Flavin + 2-hydroxynaringenin. EC 1.14.14.cn
2. unnamed reaction (rxn45803): 2-hydroxynaringenin <=> dibenzoylmethane
3. RXN-11684.c (rxn22050): 2 H+ + dibenzoylmethane => H2O + 2-Hydroxy-2,3-dihydrogenistein
4. RXN-11685.c (rxn22051): dibenzoylmethane + Glucose => H2O + C-glucosyl-2-hydroxyflavanone. dG'0 -9.6 +/- 0.5 kcal/mol (eQuilibrator)
5. RXN-11686.c (rxn22052): C-glucosyl-2-hydroxyflavanone => 2 H+ + Isoorientin
6. unnamed reaction (rxn41133): C-glucosyl-2-hydroxyflavanone <=> H2O + Isovitexin
7. unnamed reaction (rxn41342): C-glucosyl-2-hydroxyflavanone <=> 6-C-glucosyl-2-hydroxynaringenin
8. unnamed reaction (rxn42133): C-glucosyl-2-hydroxyflavanone <=> H2O + 2 H+ + Vitexin
9. unnamed reaction (rxn48164): UDP-glucose + dibenzoylmethane => UDP + H+ + C-glucosyl-2-hydroxyflavanone. dG'0 -14.2 +/- 0.7 kcal/mol (eQuilibrator)

The MetaCyc pathway above is naringenin C-glucosylation.
Classes: Flavanone Biosynthesis; Flavonoid Biosynthesis; Phenylpropanoid Derivative Biosynthesis; Secondary Metabolite Biosynthesis
Contained in: flavonoid di-C-glucosylation